2-(8-quinolinoxy)propionic acid
Homo sapiens, Comparative Toxicogenomics Database, MeSH C507130

Interactions in context:
- 2-(8-quinolinoxy)propionic acid inhibits the reaction [S100B protein results in increased expression of CYBB mRNA] (PMID 17327432)
